Reaction: H(+) (MNXM1) [side 1] + ADP (MNXM40333) [side 1] + 1-Octadeca-Trienoylglycerophosphocholine, Sn1-Lpc (18:3, Delta 6, 9, 12) (MNXM744811) [side 2] + phosphate (MNXM9) [side 1] = ATP (MNXM3) [side 1] + 1-Octadeca-Trienoylglycerophosphocholine, Sn1-Lpc (18:3, Delta 6, 9, 12) (MNXM744811) [side 1] + H2O (WATER) [side 1]
Mass and charge balanced. Transport between compartments.
Compounds:
- H(+) (MNXM1; mnx:PROTON), H, charge 1, SMILES [H+]
- ADP (MNXM40333; chebi:456216), C10H12N5O10P2, charge -3, SMILES NC1=NC=NC2=C1N=CN2[C@@H]1O[C@H](COP(=O)([O-])OP(=O)([O-])[O-])[C@@H](O)[C@H]1O
- 1-Octadeca-Trienoylglycerophosphocholine, Sn1-Lpc (18:3, Delta 6, 9, 12) (MNXM744811; biggM:pcholn1836_hs), C26H49NO7P, charge 1, SMILES CCCCC/C=C/C/C=C/C/C=C/CCCCC(=O)OC[C@@H](O)COP(=O)(O)OCC[N+](C)(C)C
- phosphate (MNXM9; chebi:43474), HO4P, charge -2, SMILES [H]OP(=O)([O-])[O-]
- ATP (MNXM3; chebi:30616), C10H12N5O13P3, charge -4, SMILES NC1=NC=NC2=C1N=CN2[C@@H]1O[C@H](COP(=O)([O-])OP(=O)([O-])OP(=O)([O-])[O-])[C@@H](O)[C@H]1O
- H2O (WATER; mnx:WATER), H2O, charge 0, SMILES [H]O[H]

The same reaction in each source database:
- BiGG: ADP C10H12N5O10P2 [cytosol] + H+ [cytosol] + Phosphate [cytosol] + 1-Octadeca-Trienoylglycerophosphocholine, Sn1-Lpc (18:3, Delta 6, 9, 12) [extracellular] = ATP C10H12N5O13P3 [cytosol] + H2O H2O [cytosol] + 1-Octadeca-Trienoylglycerophosphocholine, Sn1-Lpc (18:3, Delta 6, 9, 12) [cytosol]

Names: Transport of 1-Octadeca-Trienoylglycerophosphocholine, Sn1-Lpc (18:3, Delta 6, 9, 12)

Source identifiers: BiGG PCHOLN1836_HSABCt
MetaNetX MNXR160396
